Reaction: ATP + D-Glutamate + L-alpha-Aminobutyrate <-> ADP + Phosphate + D-gamma-Glutamyl-L-alpha-aminobutyrate (SABIO-RK)

Escherichia coli: glutamate---cysteine ligase (EC 6.3.2.2), gshA (P0A6X0), gshA (Q8X900), gshA (P0A6W9). Source: Escherichia coli gamma-Glutamylcysteine Synthetase (PMID 11675389).
  - L-alpha-Aminobutyrate + ATP + D-Glutamate => D-gamma-Glutamyl-L-alpha-aminobutyrate + Phosphate + ADP; cofactor Mn2+; recombinant; pH 8.2, 37 °C; concentration(ATP) 0.01 M, Km(D-Glutamate) 0.0059 ± 0.0007 M, concentration(Mn2+) 0.01 M, concentration(L-alpha-Aminobutyrate) 0.025 M, Vmax 26.11 ± 3.056 mol s^-1 g^-1
Escherichia coli: glutamate---cysteine ligase (EC 6.3.2.2), gshA (Q8X900), gshA (P0A6W9), gshA (P0A6X0). Source: Escherichia coli gamma-Glutamylcysteine Synthetase (PMID 11675389).
  - ATP + D-Glutamate + L-alpha-Aminobutyrate => ADP + D-gamma-Glutamyl-L-alpha-aminobutyrate + Phosphate; cofactor Mg2+; recombinant; pH 8.2, 37 °C; Km(D-Glutamate) 0.075 ± 0.009 M, Vmax 111.1 ± 11.11 mol s^-1 g^-1, concentration(L-alpha-Aminobutyrate) 0.025 M, concentration(ATP) 0.01 M, concentration(Mg2+) 0.025 M